Organism: Marinomonas sp. (strain MWYL1)

Sub-pathway: O-succinyl-L-homoserine from L-homoserine
Step 1 of 1: Homoserine O-succinyltransferase, gene metXS (Mmwyl1_4332), UniProt A6W3E8, EC 2.3.1.46
  L-homoserine + succinyl-CoA = O-succinyl-L-homoserine + CoA [RHEA:22008]
  Location: Cytoplasm
  Function: Transfers a succinyl group from succinyl-CoA to L-homoserine, forming succinyl-L-homoserine.
  Evidence for the pathway: by sequence model

Pathway: L-methionine biosynthesis via de novo pathway (amino-acid biosynthesis) in Marinomonas sp. (strain MWYL1).
